3,4-dichloro-6-methylcatechol (cpd22842) in ModelSEED biochemistry

formula C7H6Cl2O2, charge 0, mass 192.0; SMILES Cc1cc(Cl)c(Cl)c(O)c1O; InChIKey VKCSWICBDWFLLJ-UHFFFAOYSA-N

MetaCyc CPD-10840

Formed in:
- NAD + 3,4-dichloro-6-methyl-cis-1,2-dihydro-1,2-dihydroxycyclohexa-3,5-diene => NADH + H+ + 3,4-dichloro-6-methylcatechol (rxn20853)
Consumed in:
- O2 + 3,4-dichloro-6-methylcatechol => 2 H+ + 2,3-dichloro-5-methyl-muconate (rxn20855)